zeb2b (ZFIN:ZDB-GENE-080717-1)
GO-CAM causal activity model. Organism: Danio rerio.

Annotated activities:
- zeb2b acts causally upstream of or within neural crest cell migration [mutant phenotype: PMID 23466526]
- zeb2b acts causally upstream of or within dorsal/ventral pattern formation [mutant phenotype: PMID 18351671]
- zeb2b acts causally upstream of or within neural crest formation [mutant phenotype: PMID 18351671]
- zeb2b acts causally upstream of or within dorsal convergence [genetic interaction: PMID 18351671]
- zeb2b acts causally upstream of or within intrahepatic bile duct development [mutant phenotype: PMID 21336163]
- zeb2b acts causally upstream of or within convergent extension involved in axis elongation [mutant phenotype: PMID 18351671]
- zeb2b acts causally upstream of or within somitogenesis [mutant phenotype: PMID 18351671]